A KEGG ortholog group

Functional classification:
- KEGG Orthology (KO) > Not Included in Pathway or Brite > Unclassified: metabolism > Enzymes with EC numbers
- Enzymes > 1. Oxidoreductases > 1.1  Acting on the CH-OH group of donors > 1.1.1  With NAD+ or NADP+ as acceptor > 1.1.1.146  11beta-hydroxysteroid dehydrogenase

Name of this ortholog: 11beta/17beta-hydroxysteroid dehydrogenase
KEGG ortholog K22418
Symbol: HSD1
EC: 1.1.1.146, 1.1.1.-

Genes in model organisms:
- Arabidopsis thaliana (thale cress): HSD2, HSD3, HSD5, HSD4, HSD1, HSD7, HSD6
- Oryza sativa japonica (Japanese rice): 107275656, 4329454, 4335678, 4335679

Cross-references:
- GO: 0070524

References:
- d'Andrea S et al. At5g50600 encodes a member of the short-chain dehydrogenase reductase superfamily with 11beta- and 17beta-hydroxysteroid dehydrogenase activities associated with Arabidopsis thaliana seed oil bodies. Biochimie 89:222-9 (2007) doi:10.1016/j.biochi.2006.09.013
- Li F et al. A putative hydroxysteroid dehydrogenase involved in regulating plant growth and development. Plant Physiol 145:87-97 (2007) doi:10.1104/pp.107.100560
